Relations of Homo sapiens MIR181A2HG in Comparative Toxicogenomics Database, through Pathway Commons

MIR181A2HG is affected by Lactic Acid [PMID 30851411]; S-(1,2-dichlorovinyl)-L-cysteine [PMID 35811015]; cisplatin [PMID 27392435]; lipopolysaccharide [PMID 35811015]; methylarsonous acid [PMID 23487506]; methylmercury chloride [PMID 28001369]; nickel atom [PMID 24768652]; phenylmercury acetate [PMID 26272509]; propofol [PMID 35238236]; sodium arsenite [PMID 34032870]; trichostatin A [PMID 26272509]; valproic acid [PMID 23179753].